CYP1A1: innate immunity interactions
Curated in InnateDB. Organism: Homo sapiens.

- CYP1A1 physically interacts with RELB (physical interaction; CYP1A1 dna). electrophoretic mobility supershift assay, monocyte, histiocytic lymphoma cell, PMID 17823304
- SIN3A interacts with CYP1A1 (physical association; CYP1A1 dna). chromatin immunoprecipitation assay, hepatocyte, hepatoma cell line, PMID 25305016